Organism: Homo sapiens
Source: CORUM
Purification: anti tag coimmunoprecipitation
Reference: PMID 17463251

Subunits (4):
- CRY2 (cryptochrome circadian regulator 2): Cryptochrome-2
- CUL1 (cullin 1): Cullin-1
- FBXL3 (F-box and leucine rich repeat protein 3): F-box/LRR-repeat protein 3
- SKP1 (S-phase kinase associated protein 1): S-phase kinase-associated protein 1

Complex: Ubiquitin E3 ligase (CRY2, SKP1A, CUL1, FBXL3)
Ubiquitin E3 ligases covalently attach ubiquitin to a lysine residue on a target protein. Polyubiquitination marks proteins for degradation by the proteasome. Cry1 and Cry2, encode inhibitors of the Clock-Bmal1 complex that establish a negative-feedback loop. Cry1 and Cry2 proteins are ubiquitinated and degraded via the SCF(Fbxl3) ubiquitin ligase complex. This regulation by SCF(Fbxl3) is a prerequisite for the efficient and timely reactivation of Clock-Bmal1 and the consequent expression of Per1 and Per2, two regulators of the circadian clock that display tumor suppressor activity.
Synonyms: SCF(FBXL3) ubiquitin ligase complex
Functions: nucleus; ubiquitin-dependent protein catabolic process; ultradian rhythm; protein ubiquitination; proteasome-mediated ubiquitin-dependent protein catabolic process; rhythmic process
